DCAF16: innate immunity interactions
Curated in InnateDB. Organism: Homo sapiens.

- CUL4A physically associates with DCAF16 (physical association). anti tag coimmunoprecipitation, epithelial cell, embryonic kidney cell line, PMID 21145461